Circular RNAs modulate Hippo-YAP signaling: functional mechanisms in cancer
Circular RNAs modulate Hippo-YAP signaling: functional mechanisms in cancer. Javeria Qadir, et al. Theranostics. 2022;12(9):4269-4287. PMC9169354, F1

Mechanistic details of Hippo-YAP signaling pathway in human cells. (A) If the Hippo pathway is switched off or inactivated, YAP/TAZ remain unphosphorylated and are translocated into the nucleus to bind TEAD group of transcription factors, therefore, regulating the transcription of gene(s) necessitated for cell proliferation and survival. (B) Upon activation of Hippo signaling pathway, numerous biochemical, mechanical and physical cues bring about MST1/2 and LATS1/2 phosphorylation. Phosphorylated LATS1/2 Kinases further phosphorylate YAP/TAZ, therefore, engaging either 14-3-3 or Ubiquitin proteins to mediate YAP/TAZ cytoplasmic retention or ubiquitylation/ proteasomal degradation, respectively.

Text mining of the figure suggests these Homo sapiens genes: MST1, VGLL4, LATS1, NF2, LATS2, SAV1
Text mining of the figure suggests these Mus musculus genes: Mst1, Vgll4, Lats1, Tead1, Tead2, Tead4, Tead3, Nf2, Lats2, Sav1
